AMP biosynthesis via de novo pathway in Physcomitrium patens (Spreading-leaved earth moss) (Physcomitrella patens)

Class: Purine metabolism

Sub-pathway: AMP from IMP
Step 1 of 2: Adenylosuccinate synthetase 1, chloroplastic, gene PURA1, UniProt A9SCV9, EC 6.3.4.4
  IMP + L-aspartate + GTP = N(6)-(1,2-dicarboxyethyl)-AMP + GDP + phosphate + 2 H(+) [RHEA:15753]
  Cofactors: Mg(2+)
  Location: Plastid, chloroplast
  Evidence for the pathway: by sequence model
Step 1 of 2: Adenylosuccinate synthetase 2, chloroplastic, gene PURA2, UniProt A9TIK2, EC 6.3.4.4
  IMP + L-aspartate + GTP = N(6)-(1,2-dicarboxyethyl)-AMP + GDP + phosphate + 2 H(+) [RHEA:15753]
  Cofactors: Mg(2+)
  Location: Plastid, chloroplast
  Function: Plays an important role in the de novo pathway and in the salvage pathway of purine nucleotide biosynthesis. Catalyzes the first committed step in the biosynthesis of AMP from IMP (By similarity).
  Evidence for the pathway: by sequence model
